Organism: Homo sapiens

Complexes listed under this subunit:
- RANBMP-CD39 complex: [this subunit], ENTPD1 [CORUM, Compleat; PMID 16478441]

Subunit: RANBP1